MNXR189797: 1-phosphatidyl-1D-myo-inositol-3,5-bisphosphate 3-phosphohydrolase

Reaction: 1-Phosphatidyl-1D-myo-inositol 3,5-bisphosphate + 3 H(+) + H2O = 1-Phosphatidyl-1D-myo-inositol 5-phosphate + phosphate
Mass and charge balanced.
EC numbers: 3.1.3.95 (phosphatidylinositol-3,5-bisphosphate 3-phosphatase)

The same reaction in each source database:
- KEGG R10928 (1-phosphatidyl-1D-myo-inositol-3,5-bisphosphate 3-phosphohydrolase): 1-Phosphatidyl-1D-myo-inositol 3,5-bisphosphate + H2O <=> 1-Phosphatidyl-1D-myo-inositol 5-phosphate + Orthophosphate
